MNXR116800: RXN-11246.c

Reaction: acetyl-CoA + 4-hydroxybenzoyl-CoA = 3-(4-hydroxyphenyl)-3-oxo-propanoyl-CoA + CoA
Mass and charge balanced.
EC numbers: 2.3.1.16 (acetyl-CoA C-acyltransferase)

The same reaction in each source database:
- MetaCyc RXN-11246: 4-hydroxybenzoyl-CoA + acetyl-CoA <= 3-(4-hydroxyphenyl)-3-oxo-propanoyl-CoA + coenzyme A
- ModelSEED rxn21573 (RXN-11246.c): CoA + 3-(4-hydroxyphenyl)-3-keto-propanoyl-CoA = Acetyl-CoA + 4-Hydroxybenzoyl-CoA
- ModelSEED rxn25874 (RXN-9835.c): CoA + 4-hydroxybenzoyl-acetyl-CoA = Acetyl-CoA + 4-Hydroxybenzoyl-CoA
- ModelSEED rxn28178 (RXN-11246.m): CoA + 3-(4-hydroxyphenyl)-3-keto-propanoyl-CoA = Acetyl-CoA + 4-Hydroxybenzoyl-CoA
- ModelSEED rxn28179 (RXN-11246.x): CoA + 3-(4-hydroxyphenyl)-3-keto-propanoyl-CoA = Acetyl-CoA + 4-Hydroxybenzoyl-CoA
- ModelSEED rxn38327 (RXN-11246.e): CoA + 3-(4-hydroxyphenyl)-3-keto-propanoyl-CoA = Acetyl-CoA + 4-Hydroxybenzoyl-CoA
